Prickle1 mouse PMID:25190059
GO-CAM causal activity model. Organism: Mus musculus.
Gene products: Dvl2, Prickle1

Activities:
1. activity of Dvl2 [PMID 25190059]
   part of: Wnt signaling pathway [PMID 25190059]
2. activity of Prickle1 [PMID 25190059]
   part of: gene expression [PMID 25190059]
3. activity of Prickle1 [PMID 25190059]
   part of: cellular component organization [PMID 25190059]
4. activity of Prickle1 [PMID 25190059]
   part of: establishment of cell polarity [PMID 25190059]
5. activity of Prickle1 [PMID 25190059]
   part of: tissue development [PMID 25190059]
6. activity of Prickle1 [PMID 25190059]
   part of: Wnt signaling pathway [PMID 25190059]
7. activity of Prickle1 [PMID 25190059]
   part of: limb morphogenesis [PMID 25190059]
8. activity of Prickle1 [PMID 25190059]
   part of: face morphogenesis [PMID 25190059]
9. activity of Prickle1 [PMID 25190059]
   part of: cardiac muscle cell development [PMID 25190059]
10. activity of Prickle1 [PMID 25190059]
   part of: outflow tract morphogenesis [PMID 25190059]
11. activity of Prickle1 [PMID 25190059]
   part of: renal tubule development [PMID 25190059]
12. activity of Prickle1 [PMID 25190059]
   part of: neural tube closure [PMID 25190059]
13. activity of Prickle1 [PMID 25190059]
   part of: axonogenesis [PMID 25190059]
Other statements:
- Prickle1 (part of proteasome complex) [PMID 25190059]